Relations of Homo sapiens UBR7 in Comparative Toxicogenomics Database, through Pathway Commons
Gene-to-gene relations here were derived automatically, often by joining two papers through a shared chemical. They need not mean that one gene acts on the other.

UBR7 has its expression controlled by PPARA [PMID 19710929].
UBR7 has its state changed by OGA.
UBR7 is affected by 2,3,7,8-tetrachlorodibenzodioxine [PMID 21570461, 22574217]; Copper [PMID 20971185]; Enterolactone [PMID 19167446]; N(alpha)-methyl-L-tryptophan [PMID 31054353]; all-trans-retinoic acid [PMID 33167477]; benzo[a]pyrene [PMID 27901495]; bisphenol A [PMID 33376534]; caffeine [PMID 35688186]; calcitriol [PMID 21592394]; cisplatin [PMID 27594783]; copper(II) sulfate [PMID 19549813, 19789285]; coumestrol [PMID 19167446]; cyclosporin A [PMID 25562108]; enzyme inhibitor [PMID 23301498]; ethyl methanesulfonate [PMID 23649840]; kojic acid [PMID 16595896]; methyl methanesulfonate [PMID 23649840]; methylarsonous acid [PMID 24625837]; paracetamol [PMID 22230336, 33387578]; pirinixic acid [PMID 19710929]; piroxicam [PMID 21858171]; potassium dichromate [PMID 23718831]; sodium arsenite [PMID 28595984, 29361514, 34032870]; testosterone [PMID 21592394]; valproic acid [PMID 23179753, 25979313].